Lipoprotein biosynthesis (signal peptide cleavage) in Streptococcus pyogenes serotype M28 (strain MGAS6180)

Class: Protein modification

Member: Lipoprotein signal peptidase, gene lspA (M28_Spy0617), UniProt Q48U75, EC 3.4.23.36
  Release of signal peptides from bacterial membrane prolipoproteins. Hydrolyzes -Xaa-Yaa-Zaa-|-(S,diacylglyceryl)Cys-, in which Xaa is hydrophobic (preferably Leu), and Yaa (Ala or Ser) and Zaa (Gly or Ala) have small, neutral side chains.
  Location: Cell membrane; Multi-pass membrane protein
  Evidence for the pathway: by sequence model
